MNXR192489: reaction in the MetaNetX namespace

Reaction: FADH2 + 7-hydroxy-3-isocyanochromen-2-one + 2 H(+) + O2 = 6,7-dihydroxy-3-isocyanochromen-2-one + FAD + H2O
Mass and charge balanced.
Compounds:
- FADH2 (MNXM1105762; chebi:58307), C27H33N9O15P2, charge -2, SMILES CC1=CC2=C(C=C1C)N(C[C@H](O)[C@H](O)[C@H](O)COP(=O)([O-])OP(=O)([O-])OC[C@H]1O[C@@H](N3C=NC4=C3N=CN=C4N)[C@H](O)[C@@H]1O)C1=C(N2)C(=O)NC(=O)N1
- 7-hydroxy-3-isocyanochromen-2-one (MNXM1112434; seedM:cpd34973), C10H6NO3, charge 1, SMILES C#[N+]C1=CC2=CC=C(O)C=C2OC1=O
- H(+) (MNXM1; mnx:PROTON), H, charge 1, SMILES [H+]
- O2 (MNXM735438; chebi:15379), O2, charge 0, SMILES O=O
- 6,7-dihydroxy-3-isocyanochromen-2-one (MNXM1108584; seedM:cpd33037), C10H6NO4, charge 1, SMILES C#[N+]C1=CC2=CC(O)=C(O)C=C2OC1=O
- FAD (MNXM1364149; chebi:57692), C27H33N9O15P2, charge 0, SMILES CC1=CC2=C(C=C1C)N(C[C@H](O)[C@H](O)[C@H](O)COP(=O)(O)OP(=O)(O)OC[C@H]1O[C@@H](N3C=NC4=C3N=CN=C4N)[C@H](O)[C@@H]1O)C1=NC(=O)NC(=O)C1=N2
- H2O (WATER; mnx:WATER), H2O, charge 0, SMILES [H]O[H]

The same reaction in each source database:
- ModelSEED rxn47984: O2 + FADH2 + 7-hydroxy-3-isocyanochromen-2-one = H2O + FAD + 6,7-dihydroxy-3-isocyanochromen-2-one
